Organism: Vibrio cholerae serotype O1 (strain ATCC 39541 / Classical Ogawa 395 / O395)

Member: 3-hydroxydecanoyl-[acyl-carrier-protein] dehydratase, gene fabA (VC0395_A1091), UniProt A5F850, EC 4.2.1.59, 5.3.3.14
  a (3R)-hydroxyacyl-[ACP] = a (2E)-enoyl-[ACP] + H2O [RHEA:13097]
  (3R)-hydroxydecanoyl-[ACP] = (2E)-decenoyl-[ACP] + H2O [RHEA:41860]
  (2E)-decenoyl-[ACP] = (3Z)-decenoyl-[ACP] [RHEA:23568]
  Location: Cytoplasm
  Evidence for the pathway: by sequence model
Member: Enoyl-[acyl-carrier-protein] reductase [NADH], gene fabV (VC0395_0725), UniProt A5EZM5, EC 1.3.1.9
  a 2,3-saturated acyl-[ACP] + NAD(+) = a (2E)-enoyl-[ACP] + NADH + H(+) [RHEA:10240]
  Evidence for the pathway: by sequence model

Pathway: fatty acid biosynthesis (lipid metabolism) in Vibrio cholerae serotype O1 (strain ATCC 39541 / Classical Ogawa 395 / O395).
